The Phage Portal Protein 1 (PPP1) Family (TC 1.W.1)

Transporter Classification Database family. Class 1: Channels/Pores; subclass 1.W: . Superfamily: Phage Portal Protein (PPP) Superfamily.

The Phage Portal Protein 1 (PPP1) Family This family consists of proteins that form the portal vertex of the capsid of Salmonella phage P22 and other phage (Olia et al. 2011). This portal plays critical roles in head assembly, genome packaging, neck/tail attachment, and genome ejection (Motwani and Teschke 2019). Procapsid assembly may initiate with a nucleation complex composed of portal and scaffolding proteins (Motwani and Teschke 2019). The portal protein multimerizes as a single ring-shaped homododecamer arranged around a central channel. Switches upon genome packaging from an asymmetrical conformation in the procapsid (PC-portal) to a symmetrical ring in the mature capsid (MV-portal). This change of conformation may serve as a signal for headful packaging (Lokareddy et al. 2017). It plays a role in viral genome ejection from the phage, through the host cell envelope, into the cell cytoplasm. These proteins are encoded in phage and bacterial genomes.